MNXR158595: HMR 2753

Reaction: (R)-carnitine [side 1] + dihomo-gamma-linolenyl carnitine [side 2] = (R)-carnitine [side 2] + dihomo-gamma-linolenyl carnitine [side 1]
Mass and charge balanced. Transport between compartments.
Compounds:
- (R)-carnitine (MNXM1105737; chebi:16347), C7H15NO3, charge 0, SMILES C[N+](C)(C)C[C@H](O)CC(=O)[O-]
- dihomo-gamma-linolenyl carnitine (MNXM8541; chebi:140729), C27H47NO4, charge 0, SMILES CCCCC/C=C\C/C=C\C/C=C\CCCCCCC(=O)OC(CC(=O)[O-])C[N+](C)(C)C

The same reaction in each source database:
- BiGG HMR_2753 (HMR 2753): L-Carnitine [mitochondrion] + Dihomo-gamma-linolenyl carnitine [cytosol] = L-Carnitine [cytosol] + Dihomo-gamma-linolenyl carnitine [mitochondrion]
- BiGG HMR_2888 (HMR 2888): Dihomo-gamma-linolenyl carnitine [cytosol] + L-Carnitine [endoplasmic reticulum] = L-Carnitine [cytosol] + Dihomo-gamma-linolenyl carnitine [endoplasmic reticulum]
